Multiple C2 and transmembrane domain-containing protein 2 (gene MCTP2, UniProt Q6DN12, HMDBP07791, locus 15q26.2)

Organism: Homo sapiens
Location: Membrane; Multi-pass membrane protein (Potential)
General function: Involved in calcium ion binding
Domains: C2 (PF00168), PRT_C (PF08372)

Associated metabolites:
Calcium

References:
PMID 14702039, PMID 15489334, PMID 17924679, PMID 16572171, PMID 15528213